Curated chemical-gene interactions, Comparative Toxicogenomics Database
Organism: organism not stated

Interactions in context:
- CAT protein inhibits the reaction [the compound results in increased expression of NQO1 protein] (PMID 19785463)

Compound: Anisoles (MeSH D000840)
